perfluorooctane sulfonic acid (part 27 of 39)
Mus musculus, Comparative Toxicogenomics Database, MeSH C076994

- [perfluorooctane sulfonic acid co-treated with Cellulose] results in decreased expression of RAB36 mRNA (PMID 36331819)
- [perfluorooctane sulfonic acid co-treated with Pectins] results in decreased expression of RAB39 mRNA (PMID 36331819)
- [perfluorooctane sulfonic acid co-treated with Cellulose] results in decreased expression of RAB3GAP1 mRNA (PMID 36331819)
- [perfluorooctane sulfonic acid co-treated with Pectins] results in decreased expression of RAB3GAP2 mRNA (PMID 36331819)
- [perfluorooctane sulfonic acid co-treated with Cellulose] results in decreased expression of RAB3IP mRNA (PMID 36331819)
- [perfluorooctane sulfonic acid co-treated with Cellulose] results in decreased expression of RAB5IF mRNA (PMID 36331819)
- [perfluorooctane sulfonic acid co-treated with Inulin] results in decreased expression of RAB6A mRNA (PMID 36331819)
- [perfluorooctane sulfonic acid co-treated with Cellulose] results in increased expression of RAB7B mRNA (PMID 36331819)
- [perfluorooctane sulfonic acid co-treated with Cellulose] results in increased expression of RAB9 mRNA (PMID 36331819)
- [perfluorooctane sulfonic acid co-treated with Pectins] results in increased expression of RAB9 mRNA (PMID 36331819)
- [perfluorooctane sulfonic acid co-treated with Cellulose] results in increased expression of RABEPK mRNA (PMID 36331819)
- [perfluorooctane sulfonic acid co-treated with Inulin] results in decreased expression of RABGAP1 mRNA (PMID 36331819)
- [perfluorooctane sulfonic acid co-treated with Cellulose] results in decreased expression of RABGEF1 mRNA (PMID 36331819)
- [perfluorooctane sulfonic acid co-treated with Pectins] results in decreased expression of RABGEF1 mRNA (PMID 36331819)
- [perfluorooctane sulfonic acid co-treated with Cellulose] results in decreased expression of RAC1 mRNA (PMID 36331819)
- [perfluorooctane sulfonic acid co-treated with Cellulose] results in increased expression of RACGAP1 mRNA (PMID 36331819)
- [perfluorooctane sulfonic acid co-treated with Cellulose] results in increased expression of RACK1 mRNA (PMID 36331819)
- [perfluorooctane sulfonic acid co-treated with Cellulose] results in increased expression of RAD51B mRNA (PMID 36331819)
- [perfluorooctane sulfonic acid co-treated with Cellulose] results in increased expression of RAD54B mRNA (PMID 36331819)
- [perfluorooctane sulfonic acid co-treated with Inulin] results in increased expression of RAD54B mRNA (PMID 36331819)
- [perfluorooctane sulfonic acid co-treated with Pectins] results in increased expression of RAD54B mRNA (PMID 36331819)
- [perfluorooctane sulfonic acid co-treated with Cellulose] results in decreased expression of RAD54L2 mRNA (PMID 36331819)
- [perfluorooctane sulfonic acid co-treated with Cellulose] results in increased expression of RAD9B mRNA (PMID 36331819)
- [perfluorooctane sulfonic acid co-treated with Pectins] results in increased expression of RAD9B mRNA (PMID 36331819)
- [perfluorooctane sulfonic acid co-treated with Cellulose] results in increased expression of RAE1 mRNA (PMID 36331819)
- [perfluorooctane sulfonic acid co-treated with Inulin] results in decreased expression of RAET1D mRNA (PMID 36331819)
- [perfluorooctane sulfonic acid co-treated with Cellulose] results in increased expression of RAET1E mRNA (PMID 36331819)
- [perfluorooctane sulfonic acid co-treated with Cellulose] results in decreased expression of RAF1 mRNA (PMID 36331819)
- [perfluorooctane sulfonic acid co-treated with Cellulose] results in increased expression of RAI2 mRNA (PMID 36331819)
- [perfluorooctane sulfonic acid co-treated with Inulin] results in increased expression of RALBP1 mRNA (PMID 36331819)
- [perfluorooctane sulfonic acid co-treated with Cellulose] results in decreased expression of RALGAPA2 mRNA (PMID 36331819)
- [perfluorooctane sulfonic acid co-treated with Inulin] results in decreased expression of RALGPS2 mRNA (PMID 36331819)
- [perfluorooctane sulfonic acid co-treated with Inulin] results in decreased expression of RAMP1 mRNA (PMID 36331819)
- [perfluorooctane sulfonic acid co-treated with Inulin] results in decreased expression of RAMP3 mRNA (PMID 36331819)
- [perfluorooctane sulfonic acid co-treated with Cellulose] results in increased expression of RAN mRNA (PMID 36331819)
- [perfluorooctane sulfonic acid co-treated with Inulin] results in increased expression of RAN mRNA (PMID 36331819)
- [perfluorooctane sulfonic acid co-treated with Pectins] results in increased expression of RAN mRNA (PMID 36331819)
- [perfluorooctane sulfonic acid co-treated with Cellulose] results in increased expression of RANBP1 mRNA (PMID 36331819)
- [perfluorooctane sulfonic acid co-treated with Cellulose] results in decreased expression of RANBP10 mRNA (PMID 36331819)
- [perfluorooctane sulfonic acid co-treated with Inulin] results in decreased expression of RANBP10 mRNA (PMID 36331819)
- [perfluorooctane sulfonic acid co-treated with Pectins] results in decreased expression of RANBP10 mRNA (PMID 36331819)
- [perfluorooctane sulfonic acid co-treated with Cellulose] results in decreased expression of RANBP3L mRNA (PMID 36331819)
- [perfluorooctane sulfonic acid co-treated with Cellulose] results in decreased expression of RANBP6 mRNA (PMID 36331819)
- [perfluorooctane sulfonic acid co-treated with Pectins] results in decreased expression of RANBP6 mRNA (PMID 36331819)
- [perfluorooctane sulfonic acid co-treated with Cellulose] results in increased expression of RAP1GAP mRNA (PMID 36331819)
- [perfluorooctane sulfonic acid co-treated with Cellulose] results in decreased expression of RAP2A mRNA (PMID 36331819)
- [perfluorooctane sulfonic acid co-treated with Pectins] results in decreased expression of RAP2A mRNA (PMID 36331819)
- [perfluorooctane sulfonic acid co-treated with Cellulose] results in increased expression of RAP2C mRNA (PMID 36331819)
- [perfluorooctane sulfonic acid co-treated with Cellulose] results in decreased expression of RAPGEF1 mRNA (PMID 36331819)
- [perfluorooctane sulfonic acid co-treated with Inulin] results in increased expression of RAPGEF4 mRNA (PMID 36331819)
- [perfluorooctane sulfonic acid co-treated with Pectins] results in increased expression of RAPGEF4 mRNA (PMID 36331819)
- [perfluorooctane sulfonic acid co-treated with Pectins] results in increased expression of RAPGEF4OS3 mRNA (PMID 36331819)
- [perfluorooctane sulfonic acid co-treated with Cellulose] results in increased expression of RARRES1 mRNA (PMID 36331819)
- [perfluorooctane sulfonic acid co-treated with Inulin] results in increased expression of RARRES1 mRNA (PMID 36331819)
- [perfluorooctane sulfonic acid co-treated with Pectins] results in increased expression of RARRES1 mRNA (PMID 36331819)
- [perfluorooctane sulfonic acid co-treated with Cellulose] results in increased expression of RARS1 mRNA (PMID 36331819)
- [perfluorooctane sulfonic acid co-treated with Inulin] results in increased expression of RARS2 mRNA (PMID 36331819)
- [perfluorooctane sulfonic acid co-treated with Cellulose] results in increased expression of RASA4 mRNA (PMID 36331819)
- [perfluorooctane sulfonic acid co-treated with Inulin] results in decreased expression of RASAL1 mRNA (PMID 36331819)
- [perfluorooctane sulfonic acid co-treated with Inulin] results in decreased expression of RASGEF1B mRNA (PMID 36331819)
- [perfluorooctane sulfonic acid co-treated with Cellulose] results in increased expression of RASGRP2 mRNA (PMID 36331819)
- [perfluorooctane sulfonic acid co-treated with Inulin] results in increased expression of RASGRP2 mRNA (PMID 36331819)
- [perfluorooctane sulfonic acid co-treated with Pectins] results in increased expression of RASGRP2 mRNA (PMID 36331819)
- [perfluorooctane sulfonic acid co-treated with Cellulose] results in increased expression of RASL10B mRNA (PMID 36331819)
- [perfluorooctane sulfonic acid co-treated with Cellulose] results in decreased expression of RASSF3 mRNA (PMID 36331819)
- [perfluorooctane sulfonic acid co-treated with Inulin] results in decreased expression of RASSF9 mRNA (PMID 36331819)
- [perfluorooctane sulfonic acid co-treated with Pectins] results in increased expression of RAVER2 mRNA (PMID 36331819)
- [perfluorooctane sulfonic acid co-treated with Inulin] results in increased expression of RB1 mRNA (PMID 36331819)
- [perfluorooctane sulfonic acid co-treated with Pectins] results in increased expression of RB1 mRNA (PMID 36331819)
- [perfluorooctane sulfonic acid co-treated with Cellulose] results in decreased expression of RBBP5 mRNA (PMID 36331819)
- [perfluorooctane sulfonic acid co-treated with Pectins] results in decreased expression of RBBP5 mRNA (PMID 36331819)
- [perfluorooctane sulfonic acid co-treated with Inulin] results in decreased expression of RBBP6 mRNA (PMID 36331819)
- [perfluorooctane sulfonic acid co-treated with Cellulose] results in increased expression of RBBP8 mRNA (PMID 36331819)
- [perfluorooctane sulfonic acid co-treated with Pectins] results in increased expression of RBBP8 mRNA (PMID 36331819)
- [perfluorooctane sulfonic acid co-treated with Cellulose] results in decreased expression of RBBP9 mRNA (PMID 36331819)
- [perfluorooctane sulfonic acid co-treated with Cellulose] results in decreased expression of RBFOX2 mRNA (PMID 36331819)
- [perfluorooctane sulfonic acid co-treated with Cellulose] results in decreased expression of RBL2 mRNA (PMID 36331819)
- [perfluorooctane sulfonic acid co-treated with Cellulose] results in decreased expression of RBM10 mRNA (PMID 36331819)
- [perfluorooctane sulfonic acid co-treated with Pectins] results in decreased expression of RBM10 mRNA (PMID 36331819)
- [perfluorooctane sulfonic acid co-treated with Inulin] results in decreased expression of RBM14 mRNA (PMID 36331819)
- [perfluorooctane sulfonic acid co-treated with Inulin] results in decreased expression of RBM15 mRNA (PMID 36331819)
- [perfluorooctane sulfonic acid co-treated with Inulin] results in decreased expression of RBM15B mRNA (PMID 36331819)
- [perfluorooctane sulfonic acid co-treated with Inulin] results in decreased expression of RBM19 mRNA (PMID 36331819)
- [perfluorooctane sulfonic acid co-treated with Inulin] results in decreased expression of RBM26 mRNA (PMID 36331819)
- [perfluorooctane sulfonic acid co-treated with Cellulose] results in increased expression of RBM3 mRNA (PMID 36331819)
- [perfluorooctane sulfonic acid co-treated with Cellulose] results in decreased expression of RBM39 mRNA (PMID 36331819)
- [perfluorooctane sulfonic acid co-treated with Cellulose] results in decreased expression of RBM4 mRNA (PMID 36331819)
- [perfluorooctane sulfonic acid co-treated with Pectins] results in decreased expression of RBM41 mRNA (PMID 36331819)
- [perfluorooctane sulfonic acid co-treated with Cellulose] results in decreased expression of RBM5 mRNA (PMID 36331819)
- [perfluorooctane sulfonic acid co-treated with Inulin] results in decreased expression of RBM5 mRNA (PMID 36331819)
- [perfluorooctane sulfonic acid co-treated with Pectins] results in decreased expression of RBM5 mRNA (PMID 36331819)
- [perfluorooctane sulfonic acid co-treated with Cellulose] results in decreased expression of RBM6 mRNA (PMID 36331819)
- [perfluorooctane sulfonic acid co-treated with Cellulose] results in decreased expression of RBMS1 mRNA (PMID 36331819)
- [perfluorooctane sulfonic acid co-treated with Inulin] results in decreased expression of RBMS1 mRNA (PMID 36331819)
- [perfluorooctane sulfonic acid co-treated with Inulin] results in decreased expression of RBP1 mRNA (PMID 36331819)
- [perfluorooctane sulfonic acid co-treated with Cellulose] results in decreased expression of RBP4 mRNA (PMID 36331819)
- [perfluorooctane sulfonic acid co-treated with Cellulose] results in increased expression of RBPMS mRNA (PMID 36331819)
- [perfluorooctane sulfonic acid co-treated with Pectins] results in increased expression of RBPMS mRNA (PMID 36331819)
- [perfluorooctane sulfonic acid co-treated with Cellulose] results in decreased expression of RC3H1 mRNA (PMID 36331819)
- [perfluorooctane sulfonic acid co-treated with Cellulose] results in decreased expression of RCAN2 mRNA (PMID 36331819)
- [perfluorooctane sulfonic acid co-treated with Cellulose] results in increased expression of RCAN3 mRNA (PMID 36331819)
- [perfluorooctane sulfonic acid co-treated with Cellulose] results in decreased expression of RCBTB1 mRNA (PMID 36331819)
- [perfluorooctane sulfonic acid co-treated with Pectins] results in decreased expression of RCBTB1 mRNA (PMID 36331819)
- [perfluorooctane sulfonic acid co-treated with Inulin] results in decreased expression of RCC2 mRNA (PMID 36331819)
- [perfluorooctane sulfonic acid co-treated with Inulin] results in decreased expression of RCE1 mRNA (PMID 36331819)
- [perfluorooctane sulfonic acid co-treated with Cellulose] results in increased expression of RCHY1 mRNA (PMID 36331819)
- [perfluorooctane sulfonic acid co-treated with Cellulose] results in decreased expression of RCL1 mRNA (PMID 36331819)
- [perfluorooctane sulfonic acid co-treated with Pectins] results in decreased expression of RCL1 mRNA (PMID 36331819)
- [perfluorooctane sulfonic acid co-treated with Cellulose] results in increased expression of RCN2 mRNA (PMID 36331819)
- [perfluorooctane sulfonic acid co-treated with Pectins] results in increased expression of RCN2 mRNA (PMID 36331819)
- [perfluorooctane sulfonic acid co-treated with Inulin] results in decreased expression of RCN3 mRNA (PMID 36331819)
- [perfluorooctane sulfonic acid co-treated with Inulin] results in increased expression of RD3 mRNA (PMID 36331819)
- [perfluorooctane sulfonic acid co-treated with Cellulose] results in decreased expression of RDH1 mRNA (PMID 36331819)
- [perfluorooctane sulfonic acid co-treated with Cellulose] results in increased expression of RDH10 mRNA (PMID 36331819)
- [perfluorooctane sulfonic acid co-treated with Inulin] results in increased expression of RDH10 mRNA (PMID 36331819)
- [perfluorooctane sulfonic acid co-treated with Pectins] results in increased expression of RDH10 mRNA (PMID 36331819)
- [perfluorooctane sulfonic acid co-treated with Inulin] results in increased expression of RDH11 mRNA (PMID 36331819)
- [perfluorooctane sulfonic acid co-treated with Inulin] results in decreased expression of RDH13 mRNA (PMID 36331819)
- [perfluorooctane sulfonic acid co-treated with Cellulose] results in increased expression of RDH16 mRNA (PMID 36331819)
- [perfluorooctane sulfonic acid co-treated with Inulin] results in increased expression of RDH16 mRNA (PMID 36331819)
- [perfluorooctane sulfonic acid co-treated with Pectins] results in increased expression of RDH16 mRNA (PMID 36331819)
- [perfluorooctane sulfonic acid co-treated with Cellulose] results in decreased expression of RDH5 mRNA (PMID 36331819)
- [perfluorooctane sulfonic acid co-treated with Inulin] results in decreased expression of RDH5 mRNA (PMID 36331819)
- [perfluorooctane sulfonic acid co-treated with Pectins] results in decreased expression of RDH5 mRNA (PMID 36331819)
- [perfluorooctane sulfonic acid co-treated with Cellulose] results in decreased expression of RDH7 mRNA (PMID 36331819)
- [perfluorooctane sulfonic acid co-treated with Cellulose] results in decreased expression of RDH9 mRNA (PMID 36331819)
- [perfluorooctane sulfonic acid co-treated with Pectins] results in decreased expression of RDH9 mRNA (PMID 36331819)
- [perfluorooctane sulfonic acid co-treated with Cellulose] results in decreased expression of RDX mRNA (PMID 36331819)
- [perfluorooctane sulfonic acid co-treated with Inulin] results in increased expression of REC114 mRNA (PMID 36331819)
- [perfluorooctane sulfonic acid co-treated with Inulin] results in increased expression of REC8 mRNA (PMID 36331819)
- [perfluorooctane sulfonic acid co-treated with Pectins] results in increased expression of REC8 mRNA (PMID 36331819)
- [perfluorooctane sulfonic acid co-treated with Cellulose] results in decreased expression of RECK mRNA (PMID 36331819)
- [perfluorooctane sulfonic acid co-treated with Pectins] results in decreased expression of RECQL4 mRNA (PMID 36331819)
- [perfluorooctane sulfonic acid co-treated with Cellulose] results in increased expression of REEP4 mRNA (PMID 36331819)
- [perfluorooctane sulfonic acid co-treated with Inulin] results in increased expression of REEP4 mRNA (PMID 36331819)
- [perfluorooctane sulfonic acid co-treated with Pectins] results in increased expression of REEP4 mRNA (PMID 36331819)
- [perfluorooctane sulfonic acid co-treated with Cellulose] results in increased expression of REEP5 mRNA (PMID 36331819)
- [perfluorooctane sulfonic acid co-treated with Inulin] results in increased expression of REEP5 mRNA (PMID 36331819)
- [perfluorooctane sulfonic acid co-treated with Pectins] results in increased expression of REEP5 mRNA (PMID 36331819)
- [perfluorooctane sulfonic acid co-treated with Cellulose] results in increased expression of REEP6 mRNA (PMID 36331819)
- [perfluorooctane sulfonic acid co-treated with Inulin] results in increased expression of REEP6 mRNA (PMID 36331819)
- [perfluorooctane sulfonic acid co-treated with Cellulose] results in decreased expression of REL mRNA (PMID 36331819)
- 1,2-bis(2-aminophenoxy)ethane N,N,N',N'-tetraacetic acid acetoxymethyl ester inhibits the reaction [perfluorooctane sulfonic acid results in increased phosphorylation of RELA protein] (PMID 34006824)
- chelerythrine inhibits the reaction [perfluorooctane sulfonic acid results in increased phosphorylation of RELA protein] (PMID 34006824)
- [perfluorooctane sulfonic acid co-treated with Pectins] results in decreased expression of RELA mRNA (PMID 36331819)
- pyrazolanthrone inhibits the reaction [perfluorooctane sulfonic acid results in increased phosphorylation of RELA protein] (PMID 25677194)
- [perfluorooctane sulfonic acid co-treated with Cellulose] results in increased expression of RELB mRNA (PMID 36331819)
- [perfluorooctane sulfonic acid co-treated with Pectins] results in decreased expression of RELCH mRNA (PMID 36331819)
- [perfluorooctane sulfonic acid co-treated with Inulin] results in decreased expression of RELN mRNA (PMID 36331819)
- [perfluorooctane sulfonic acid co-treated with Pectins] results in decreased expression of REPIN1 mRNA (PMID 36331819)
- [perfluorooctane sulfonic acid co-treated with Inulin] results in decreased expression of REPS1 mRNA (PMID 36331819)
- [perfluorooctane sulfonic acid co-treated with Cellulose] results in increased expression of RER1 mRNA (PMID 36331819)
- [perfluorooctane sulfonic acid co-treated with Inulin] results in increased expression of RER1 mRNA (PMID 36331819)
- [perfluorooctane sulfonic acid co-treated with Pectins] results in increased expression of RER1 mRNA (PMID 36331819)
- [perfluorooctane sulfonic acid co-treated with Pectins] results in decreased expression of RERE mRNA (PMID 36331819)
- [perfluorooctane sulfonic acid co-treated with Cellulose] results in decreased expression of RETN mRNA (PMID 36331819)
- [perfluorooctane sulfonic acid co-treated with Pectins] results in increased expression of RETNLG mRNA (PMID 36331819)
- [perfluorooctane sulfonic acid co-treated with Cellulose] results in decreased expression of RETREG1 mRNA (PMID 36331819)
- [perfluorooctane sulfonic acid co-treated with Inulin] results in decreased expression of RETREG1 mRNA (PMID 36331819)
- [perfluorooctane sulfonic acid co-treated with Cellulose] results in decreased expression of RETREG2 mRNA (PMID 36331819)
- [perfluorooctane sulfonic acid co-treated with Cellulose] results in decreased expression of RETREG3 mRNA (PMID 36331819)
- [perfluorooctane sulfonic acid co-treated with Cellulose] results in increased expression of RETSAT mRNA (PMID 36331819)
- [perfluorooctane sulfonic acid co-treated with Inulin] results in increased expression of RETSAT mRNA (PMID 36331819)
- [perfluorooctane sulfonic acid co-treated with Pectins] results in increased expression of RETSAT mRNA (PMID 36331819)
- [perfluorooctane sulfonic acid co-treated with Cellulose] results in increased expression of REX1BD mRNA (PMID 36331819)
- [perfluorooctane sulfonic acid co-treated with Cellulose] results in increased expression of REXO2 mRNA (PMID 36331819)
- [perfluorooctane sulfonic acid co-treated with Inulin] results in increased expression of REXO2 mRNA (PMID 36331819)
- [perfluorooctane sulfonic acid co-treated with Pectins] results in increased expression of REXO2 mRNA (PMID 36331819)
- [perfluorooctane sulfonic acid co-treated with Inulin] results in increased expression of RFC3 mRNA (PMID 36331819)
- [perfluorooctane sulfonic acid co-treated with Cellulose] results in increased expression of RFESD mRNA (PMID 36331819)
- [perfluorooctane sulfonic acid co-treated with Pectins] results in increased expression of RFESD mRNA (PMID 36331819)
- [perfluorooctane sulfonic acid co-treated with Inulin] results in decreased expression of RFTN1 mRNA (PMID 36331819)
- [perfluorooctane sulfonic acid co-treated with Cellulose] results in decreased expression of RFX4 mRNA (PMID 36331819)
- [perfluorooctane sulfonic acid co-treated with Inulin] results in decreased expression of RFXAP mRNA (PMID 36331819)
- [perfluorooctane sulfonic acid co-treated with Pectins] results in decreased expression of RFXAP mRNA (PMID 36331819)
- [perfluorooctane sulfonic acid co-treated with Inulin] results in increased expression of RGN mRNA (PMID 36331819)
- [perfluorooctane sulfonic acid co-treated with Cellulose] results in decreased expression of RGP1 mRNA (PMID 36331819)
- [perfluorooctane sulfonic acid co-treated with Pectins] results in decreased expression of RGP1 mRNA (PMID 36331819)
- [perfluorooctane sulfonic acid co-treated with Pectins] results in decreased expression of RGS12 mRNA (PMID 36331819)
- [perfluorooctane sulfonic acid co-treated with Inulin] results in decreased expression of RGS16 mRNA (PMID 36331819)
- [perfluorooctane sulfonic acid co-treated with Cellulose] results in increased expression of RGS2 mRNA (PMID 36331819)
- [perfluorooctane sulfonic acid co-treated with Cellulose] results in decreased expression of RGS3 mRNA (PMID 36331819)
- [perfluorooctane sulfonic acid co-treated with Inulin] results in decreased expression of RGS5 mRNA (PMID 36331819)
- [perfluorooctane sulfonic acid co-treated with Cellulose] results in increased expression of RHBDD1 mRNA (PMID 36331819)
- [perfluorooctane sulfonic acid co-treated with Inulin] results in increased expression of RHBDD2 mRNA (PMID 36331819)
- [perfluorooctane sulfonic acid co-treated with Cellulose] results in increased expression of RHBDF1 mRNA (PMID 36331819)
- [perfluorooctane sulfonic acid co-treated with Inulin] results in decreased expression of RHBDL3 mRNA (PMID 36331819)
- [perfluorooctane sulfonic acid co-treated with Inulin] results in increased expression of RHBG mRNA (PMID 36331819)
- [perfluorooctane sulfonic acid co-treated with Pectins] results in increased expression of RHBG mRNA (PMID 36331819)
- [perfluorooctane sulfonic acid co-treated with Cellulose] results in increased expression of RHOB mRNA (PMID 36331819)
- [perfluorooctane sulfonic acid co-treated with Cellulose] results in increased expression of RHOC mRNA (PMID 36331819)
- [perfluorooctane sulfonic acid co-treated with Inulin] results in decreased expression of RHOC mRNA (PMID 36331819)
- [perfluorooctane sulfonic acid co-treated with Cellulose] results in increased expression of RHOD mRNA (PMID 36331819)
- [perfluorooctane sulfonic acid co-treated with Pectins] results in increased expression of RHOD mRNA (PMID 36331819)
- [perfluorooctane sulfonic acid co-treated with Inulin] results in decreased expression of RHOJ mRNA (PMID 36331819)
- [perfluorooctane sulfonic acid co-treated with Cellulose] results in increased expression of RHOQ mRNA (PMID 36331819)
- [perfluorooctane sulfonic acid co-treated with Pectins] results in increased expression of RHOQ mRNA (PMID 36331819)
- [perfluorooctane sulfonic acid co-treated with Cellulose] results in increased expression of RHOX5 mRNA (PMID 36331819)
- [perfluorooctane sulfonic acid co-treated with Cellulose] results in decreased expression of RHPN2 mRNA (PMID 36331819)
- [perfluorooctane sulfonic acid co-treated with Inulin] results in decreased expression of RHPN2 mRNA (PMID 36331819)
- [perfluorooctane sulfonic acid co-treated with Cellulose] results in decreased expression of RIC1 mRNA (PMID 36331819)
- [perfluorooctane sulfonic acid co-treated with Inulin] results in decreased expression of RIC8A mRNA (PMID 36331819)
- [perfluorooctane sulfonic acid co-treated with Cellulose] results in decreased expression of RIC8B mRNA (PMID 36331819)
- [perfluorooctane sulfonic acid co-treated with Cellulose] results in increased expression of RIDA mRNA (PMID 36331819)
- [perfluorooctane sulfonic acid co-treated with Pectins] results in increased expression of RILPL2 mRNA (PMID 36331819)
- [perfluorooctane sulfonic acid co-treated with Cellulose] results in increased expression of RIMS4 mRNA (PMID 36331819)
- [perfluorooctane sulfonic acid co-treated with Cellulose] results in decreased expression of RIN3 mRNA (PMID 36331819)
- [perfluorooctane sulfonic acid co-treated with Cellulose] results in increased expression of RIOK2 mRNA (PMID 36331819)
- [perfluorooctane sulfonic acid co-treated with Inulin] results in increased expression of RIOK2 mRNA (PMID 36331819)
- [perfluorooctane sulfonic acid co-treated with Pectins] results in increased expression of RIOK2 mRNA (PMID 36331819)
- [perfluorooctane sulfonic acid co-treated with Cellulose] results in decreased expression of RIPK1 mRNA (PMID 36331819)
- [perfluorooctane sulfonic acid co-treated with Cellulose] results in increased expression of RIPOR3 mRNA (PMID 36331819)
- [perfluorooctane sulfonic acid co-treated with Inulin] results in increased expression of RIPPLY3 mRNA (PMID 36331819)
- [perfluorooctane sulfonic acid co-treated with Cellulose] results in increased expression of RIT1 mRNA (PMID 36331819)
- [perfluorooctane sulfonic acid co-treated with Inulin] results in increased expression of RIT1 mRNA (PMID 36331819)
- [perfluorooctane sulfonic acid co-treated with Pectins] results in increased expression of RIT1 mRNA (PMID 36331819)
- [perfluorooctane sulfonic acid co-treated with Cellulose] results in increased expression of RMDN1 mRNA (PMID 36331819)
- [perfluorooctane sulfonic acid co-treated with Cellulose] results in decreased expression of RMDN2 mRNA (PMID 36331819)
- [perfluorooctane sulfonic acid co-treated with Pectins] results in decreased expression of RMDN2 mRNA (PMID 36331819)
- [perfluorooctane sulfonic acid co-treated with Inulin] results in increased expression of RMND1 mRNA (PMID 36331819)
- [perfluorooctane sulfonic acid co-treated with Cellulose] results in decreased expression of RMND5A mRNA (PMID 36331819)
- [perfluorooctane sulfonic acid co-treated with Pectins] results in increased expression of RNASE13 mRNA (PMID 36331819)
- [perfluorooctane sulfonic acid co-treated with Cellulose] results in decreased expression of RNASE2A mRNA (PMID 36331819)
- [perfluorooctane sulfonic acid co-treated with Cellulose] results in decreased expression of RNASE4 mRNA (PMID 36331819)
- [perfluorooctane sulfonic acid co-treated with Inulin] results in decreased expression of RNASE4 mRNA (PMID 36331819)
- [perfluorooctane sulfonic acid co-treated with Pectins] results in decreased expression of RNASE4 mRNA (PMID 36331819)
- [perfluorooctane sulfonic acid co-treated with Inulin] results in decreased expression of RNASE6 mRNA (PMID 36331819)
- [perfluorooctane sulfonic acid co-treated with Cellulose] results in increased expression of RNASEH2B mRNA (PMID 36331819)
- [perfluorooctane sulfonic acid co-treated with Inulin] results in decreased expression of RNASEL mRNA (PMID 36331819)
- [perfluorooctane sulfonic acid co-treated with Cellulose] results in decreased expression of RNASET2A mRNA (PMID 36331819)
- [perfluorooctane sulfonic acid co-treated with Cellulose] results in decreased expression of RND1 mRNA (PMID 36331819)
- [perfluorooctane sulfonic acid co-treated with Cellulose] results in decreased expression of RNF103 mRNA (PMID 36331819)
- [perfluorooctane sulfonic acid co-treated with Inulin] results in decreased expression of RNF103 mRNA (PMID 36331819)
- [perfluorooctane sulfonic acid co-treated with Pectins] results in increased expression of RNF11 mRNA (PMID 36331819)
- [perfluorooctane sulfonic acid co-treated with Inulin] results in decreased expression of RNF111 mRNA (PMID 36331819)
- [perfluorooctane sulfonic acid co-treated with Cellulose] results in decreased expression of RNF121 mRNA (PMID 36331819)
- [perfluorooctane sulfonic acid co-treated with Cellulose] results in decreased expression of RNF123 mRNA (PMID 36331819)
- [perfluorooctane sulfonic acid co-treated with Cellulose] results in increased expression of RNF126 mRNA (PMID 36331819)
- [perfluorooctane sulfonic acid co-treated with Inulin] results in increased expression of RNF130 mRNA (PMID 36331819)
- [perfluorooctane sulfonic acid co-treated with Pectins] results in increased expression of RNF135 mRNA (PMID 36331819)
- [perfluorooctane sulfonic acid co-treated with Cellulose] results in decreased expression of RNF144A mRNA (PMID 36331819)
- [perfluorooctane sulfonic acid co-treated with Cellulose] results in decreased expression of RNF144B mRNA (PMID 36331819)
